Caption: Proposed role of metformin in inhibiting neutrophil extracellular trap (NET)-induced tumor cell metastasis. In addition to decreasing neutrophil recruitment (not shown), metformin has been shown to inhibit protein kinase C beta II (PKCβII) translocation to the plasma membrane and prevent the downstream activation of NADPH oxidase (NOX) that would otherwise result in the expulsion of neutrophil extracellular trap (NET) components into the extracellular space []. Tumor cells have been shown to adhere to NETs, which contain DNA, histones, neutrophil elastase, and other proteins. In the case of ovarian cancer (OvCa), NET formation was especially critical to the ability of tumor cells to colonize the omentum in vivo, while having no effect on the primary tumor or other intra-abdominal sites []. The ability for metformin to inhibit this NET-dependent adhesion and colonization of the omentum has not yet been investigated but is a potential mechanism for its antitumor activity. Cited experiments are denoted by their respective reference numbers [,]. Blue arrows indicate activation, red arrows indicate inhibition, red T symbols indicate direct inactivation, and red X symbols indicate inhibition of this pathway by metformin.
Paper: Possible Role of Metformin as an Immune Modulator in the Tumor Microenvironment of Ovarian Cancer. Faye K. Tsogas, et al. Int J Mol Sci. 2021 Jan;22(2):867. PMC7830067, F3
Pathway figure: Proposed role of metformin in inhibiting neutrophil extracellular trap (NET)-induced tumor cell metastasis
